EC 2.3.1.285: (13S,14R)-1,13-dihydroxy-N-methylcanadine 13-O-acetyltransferase

Class: Transferases (EC 2.-.-.-) > Acyltransferases (EC 2.3.-.-) > Transferring groups other than amino-acyl groups (EC 2.3.1.-)
Reaction catalysed:
- (13S,14R)-1,13-dihydroxy-N-methylcanadine + acetyl-CoA = (13S,14R)-13-O-acetyl-1-hydroxy-N-methylcanadine + CoA
Rhea reactions: (13S,14R)-1,13-dihydroxy-N-methylcanadine + acetyl-CoA = (13S,14R)-13-O-acetyl-1-hydroxy-N-methylcanadine + CoA (RHEA:57384)
Comments:
- The enzyme, characterized from the plant Papaver somniferum (opium poppy), participates in the biosynthesis of the isoquinoline alkaloid noscapine.
Pathways recorded on its proteins:
- Alkaloid biosynthesis (1)

Swiss-Prot proteins (1 in 1 organisms):
- Papaver somniferum (Opium poppy): AT1 (I3PLR4)
